TAX4 (SGD:S000003619)
Organism: Saccharomyces cerevisiae S288C
Type: Gene Ontology causal activity model

Annotated activities:
- TAX4 acts in fungal-type cell wall organization [genetic interaction: PMID 15265867]
- TAX4 acts in cellular response to starvation [genetic interaction: PMID 18298591]
- TAX4 has no recorded molecular function [no data found: GO_REF:0000015]
- TAX4 acts in autophagy [genetic interaction: PMID 18298591]
Other statements:
- TAX4 (located in phagophore assembly site) [direct assay: PMID 18298591]